Reaction class: C1y-C2x:O2x-*:C1x+C1z-C1x+C2y; C1z-C2y:O2x-*:C1y+C1y+C1y-C1y+C1y+C2x
KEGG reaction class RC03247 (atom-type changes at the reaction centre, the different atoms and the matched atoms)

## Substrate-product pairs
- Terpendole B / 12-Demethyl-11,12-dehydropaspaline

## Reactions
- 12-Demethyl-11,12-dehydropaspaline <=> Terpendole B (R10570)
